Keg1 (MGI:MGI:1928492)
Organism: Mus musculus
Type: Gene Ontology causal activity model

Other statements:
- Keg1 (located in mitochondrion (part of brain)) [PMID 14651853]
- Keg1 (located in mitochondrion (part of heart)) [PMID 14651853]
- Keg1 (located in mitochondrion (part of liver)) [PMID 14651853]
- Keg1 (located in mitochondrion (part of metanephros)) [PMID 14651853]
- Keg1 (located in mitochondrion) [PMID 18614015]